Organism: Maridesulfovibrio salexigens (strain ATCC 14822 / DSM 2638 / NCIMB 8403 / VKM B-1763) (Desulfovibrio salexigens)

Sub-pathway: sn-glycerol 3-phosphate from glycerol
Step 1 of 1: Glycerol kinase, gene glpK (Desal_3151), UniProt C6C1M7, EC 2.7.1.30
  glycerol + ATP = sn-glycerol 3-phosphate + ADP + H(+) [RHEA:21644]
  Regulation: Inhibited by fructose 1,6-bisphosphate (FBP).
  Evidence for the pathway: by sequence model

Pathway: glycerol degradation via glycerol kinase pathway (polyol metabolism) in Maridesulfovibrio salexigens (strain ATCC 14822 / DSM 2638 / NCIMB 8403 / VKM B-1763) (Desulfovibrio salexigens).
